miR-183-5p
Homo sapiens, miRTarBase

Content: experimentally tested microRNA to target interactions; genes are those of the organism named

Repressed targets with strong evidence (1):
- MIR183 (microRNA 183): Western blotting, qRT-PCR, Immunohistochemistry (IHC) (site 5’- CGCGTATGGCACTGGTAGAA -3;5’- AGTGCAGGGTCCGAGGTATT -3); PMID 37548821
